Pathway figure: The central carbon metabolism of C
Paper: Impact of CO2/HCO3– Availability on Anaplerotic Flux in Pyruvate Dehydrogenase Complex-Deficient Corynebacterium glutamicum Strains. Aileen Krüger, et al. J Bacteriol. 2019 Oct 15;201(20):e00387-19. PMC6755737, F1
Candidate Homo sapiens genes, from OCR of the figure and alias matching: PTS, PEPC, HLA-DRB1

Caption: Schematic overview of the central carbon metabolism of C. glutamicum. The main aspects of glycolysis, gluconeogenesis, the pentose phosphate pathway, the TCA cycle, and anaplerosis are shown. Shaded boxes represent relevant enzymes. Carboxylation as well as decarboxylation steps are given. ABCRib, ATP-binding cassette transporter for ribose; AK, acetate kinase; CA, carbonic anhydrase; GntP, gluconate permease; GPDH, glucose-6P dehydrogenase; ICD, isocitrate dehydrogenase; ICL, isocitrate lyase; KGDH, α-ketoglutarate dehydrogenase complex; MS, malate synthase; PCx, pyruvate carboxylase; PDHC, pyruvate dehydrogenase complex; PEPCk, PEP carboxykinase; PEPCx, PEP carboxylase; PGDH, 6-phosphogluconate dehydrogenase; PGI, phosphoglucose isomerase; PK, pyruvate kinase; PQO, pyruvate:quinone oxidoreductase; PTA, phosphotransacetylase; PTSGlc, permease of phosphotransferase system for glucose; PTSFru, permease of phosphotransferase system for fructose.
